Organism: Homo sapiens

Regulation collected from pathway and interaction resources:
1. TGFB1 (Transforming growth factor beta-1 proprotein) acts on [this gene product] [BioGRID, Cellinker, HINT, HPRD, SPIKE; PMID 7798269, 8093006, 9675033, 23350913, 7638106, 16189514]
2. EGFR (Epidermal growth factor receptor) acts on [this gene product] [BioGRID, HINT, HPRD, KEGG, Lit-BM-17, PhosphoPoint; PMID 9988678, 12105206]
3. MET (Hepatocyte growth factor receptor) acts on [this gene product] [CellCall, Cellinker, KEGG; PMID 27860287]
4. MMP2 (72 kDa type IV collagenase) inhibits [this gene product] [HPRD, SIGNOR; PMID 9148753]
5. MMP3 (Stromelysin-1) inhibits [this gene product] [HPRD, SIGNOR; PMID 9148753]
6. MMP7 (Matrilysin) inhibits (majority of sources) or activates [this gene product] [HPRD, SIGNOR, Wang; PMID 9148753]
7. Signalling regulators without a cited paper, each inhibits [this gene product]: FOSL1, JUN [Wang]
8. Signalling regulators without a cited paper, each activates [this gene product]: IL10, IL6, NR1H4 [Wang]
9. JUN (Transcription factor Jun) represses transcription of [this gene product] [ENCODE-distal, ExTRI, TRRUST, DoRothEA confidence D; PMID 7499226, 8798756, 8940199]
10. FOSB+JUN complex represses transcription of [this gene product] [ExTRI, NTNU.Curated, TRRUST; PMID 8798756, 9089489]
11. FOSB+JUNB complex represses transcription of [this gene product] [ExTRI, NTNU.Curated, TRRUST; PMID 8798756, 9089489]
12. FOSB+JUND complex represses transcription of [this gene product] [ExTRI, NTNU.Curated, TRRUST; PMID 8798756, 9089489]
13. FOSL1+JUN complex represses transcription of [this gene product] [ExTRI, NTNU.Curated, TRRUST; PMID 8798756, 9089489]
14. FOSL1+JUNB complex represses transcription of [this gene product] [ExTRI, NTNU.Curated, TRRUST; PMID 8798756, 9089489]
15. FOSL1+JUND complex represses transcription of [this gene product] [ExTRI, NTNU.Curated, TRRUST; PMID 8798756, 9089489]
16. FOSL2+JUN complex represses transcription of [this gene product] [ExTRI, NTNU.Curated, TRRUST; PMID 8798756, 9089489]
17. FOSL2+JUNB complex represses transcription of [this gene product] [ExTRI, NTNU.Curated, TRRUST; PMID 8798756, 9089489]
18. FOSL2+JUND complex represses transcription of [this gene product] [ExTRI, NTNU.Curated, TRRUST; PMID 8798756, 9089489]
19. FOS+JUN complex represses transcription of [this gene product] [ExTRI, NTNU.Curated, TRRUST; PMID 8798756, 9089489]
20. FOS+JUNB complex represses transcription of [this gene product] [ExTRI, NTNU.Curated, TRRUST; PMID 8798756, 9089489]
21. FOS+JUND complex represses transcription of [this gene product] [ExTRI, NTNU.Curated, TRRUST; PMID 8798756, 9089489]
22. JUN complex represses transcription of [this gene product] [ExTRI, NTNU.Curated, TRRUST; PMID 8798756, 9089489]
23. JUNB complex represses transcription of [this gene product] [ExTRI, NTNU.Curated, TRRUST; PMID 8798756, 9089489]
24. JUNB+JUND complex represses transcription of [this gene product] [ExTRI, NTNU.Curated, TRRUST; PMID 8798756, 9089489]
25. JUND complex represses transcription of [this gene product] [ExTRI, NTNU.Curated, TRRUST; PMID 8798756, 9089489]
26. JUN+JUNB complex represses transcription of [this gene product] [ExTRI, NTNU.Curated, TRRUST; PMID 8798756, 9089489]
27. JUN+JUND complex represses transcription of [this gene product] [ExTRI, NTNU.Curated, TRRUST; PMID 8798756, 9089489]
28. AR (Androgen receptor) regulates transcription of [this gene product] [HTRIdb; PMID 20610535]
29. FOXD1 (Forkhead box protein D1) represses transcription of [this gene product] [ExTRI, NTNU.Curated; PMID 24284212]
30. FOXO1 (Forkhead box protein O1) induces transcription of [this gene product] [NTNU.Curated, TFactS, DoRothEA confidence D; PMID 16690806]
31. FOXP3 (Forkhead box protein P3) regulates transcription of [this gene product] [HTRIdb; PMID 20554955]
32. JUNB (Transcription factor JunB) induces transcription of [this gene product] [ExTRI, NTNU.Curated; PMID 8798756]
33. NR1H4 (Bile acid receptor) induces transcription of [this gene product] [ExTRI, GEREDB, TRRUST, DoRothEA confidence D; PMID 18514055]
34. USF1 (Upstream stimulatory factor 1) induces transcription of [this gene product] [ExTRI, NTNU.Curated; PMID 8663219]
35. Small molecules without a cited paper, each acts on [this gene product]: 5284616 [CancerDrugsDB]
36. Cleavage at Glu30 by MMP7 [SIGNOR; PMID 9148753]; MMP2 [SIGNOR; PMID 9148753]
37. Cleavage at Ser240 by MMP3 [SIGNOR; PMID 9148753]; MMP2 [SIGNOR; PMID 9148753]
38. Cleavage at Glu273 by MMP7 [SIGNOR; PMID 9148753]
39. Binding partners, no direction known: COL14A1 [HPRD, SPIKE; PMID 9252349, 16189514]; COL1A1 [HPRD, SPIKE; PMID 1468447, 9675033, 16189514]; COL4A6 [HPRD, SPIKE; PMID 10382266, 16189514]; FAM20B [HINT, IntAct; PMID 25331875, 25789606]; FN1 [HPRD, IntAct; PMID 1468447, 1747115]; PLA2G2A [HPRD, SPIKE; PMID 10747008, 16189514]

Intercellular roles and location: adhesion, cell adhesion, ecm, extracellular, intracellular, ligand, ligand regulator, plasma membrane, receptor, secreted

Target: DCN
Identifier: P07585
Protein name: Decorin